IMP biosynthesis via de novo pathway in Streptococcus suis

Class: Purine metabolism

Sub-pathway: 5-amino-1-(5-phospho-D-ribosyl)imidazole from N(2)-formyl-N(1)-(5-phospho-D-ribosyl)glycinamide
Step 2 of 2: Phosphoribosylformylglycinamidine cyclo-ligase, gene purM, UniProt Q9F1T6, EC 6.3.3.1
  2-formamido-N(1)-(5-O-phospho-beta-D-ribosyl)acetamidine + ATP = 5-amino-1-(5-phospho-beta-D-ribosyl)imidazole + ADP + phosphate + H(+) [RHEA:23032]
  Location: Cytoplasm
  Evidence for the pathway: by sequence model

Sub-pathway: 5-formamido-1-(5-phospho-D-ribosyl)imidazole-4-carboxamide from 5-amino-1-(5-phospho-D-ribosyl)imidazole-4-carboxamide (10-formyl THF route)
Step 1 of 1: Bifunctional purine biosynthesis protein PurH, gene purH, UniProt Q9F1T4, EC 2.1.2.3, 3.5.4.10
  (6R)-10-formyltetrahydrofolate + 5-amino-1-(5-phospho-beta-D-ribosyl)imidazole-4-carboxamide = 5-formamido-1-(5-phospho-D-ribosyl)imidazole-4-carboxamide + (6S)-5,6,7,8-tetrahydrofolate [RHEA:22192]
  IMP + H2O = 5-formamido-1-(5-phospho-D-ribosyl)imidazole-4-carboxamide [RHEA:18445]
  Evidence for the pathway: by sequence model

Sub-pathway: IMP from 5-formamido-1-(5-phospho-D-ribosyl)imidazole-4-carboxamide
Step 1 of 1: Bifunctional purine biosynthesis protein PurH, gene purH, UniProt Q9F1T4, EC 2.1.2.3, 3.5.4.10
  (6R)-10-formyltetrahydrofolate + 5-amino-1-(5-phospho-beta-D-ribosyl)imidazole-4-carboxamide = 5-formamido-1-(5-phospho-D-ribosyl)imidazole-4-carboxamide + (6S)-5,6,7,8-tetrahydrofolate [RHEA:22192]
  IMP + H2O = 5-formamido-1-(5-phospho-D-ribosyl)imidazole-4-carboxamide [RHEA:18445]
  Evidence for the pathway: by sequence model

Sub-pathway: N(1)-(5-phospho-D-ribosyl)glycinamide from 5-phospho-alpha-D-ribose 1-diphosphate
Step 2 of 2: Phosphoribosylamine--glycine ligase, gene purD, UniProt Q9F1S9, EC 6.3.4.13
  5-phospho-beta-D-ribosylamine + glycine + ATP = N(1)-(5-phospho-beta-D-ribosyl)glycinamide + ADP + phosphate + H(+) [RHEA:17453]
  Cofactors: Mg(2+), Mn(2+)
  Evidence for the pathway: by sequence model
